Source: MetaCyc pathway diagram

Processes:
1. O2 + β-amyrin + H+ + NADPH => H2O + 30-hydroxy-β-amyrin + NADP+
   catalysed by: 11-oxo-β-amyrin 30-oxidase
2. O2 + H+ + 30-hydroxy-β-amyrin + NADPH => NADP+ + 11α,30-dihydroxy-β-amyrin + H2O
   catalysed by: 11α-hydroxy-β-amyrin dehydrogenase
3. H+ + O2 + 11α,30-dihydroxy-β-amyrin + NADPH => 2 H2O + NADP+ + 30-hydroxy-11-oxo-β-amyrin
   catalysed by: 11-oxo-β-amyrin 30-oxidase
4. H+ + O2 + β-amyrin + NADPH => 11α-hydroxy-β-amyrin + H2O + NADP+
   catalysed by: 11α-hydroxy-β-amyrin dehydrogenase
5. NADPH + 11α-hydroxy-β-amyrin + H+ + O2 => 2 H2O + NADP+ + 11-oxo-β-amyrin
   catalysed by: 11α-hydroxy-β-amyrin dehydrogenase
6. 11-oxo-β-amyrin + NADPH + H+ + O2 => H2O + 30-hydroxy-11-oxo-β-amyrin + NADP+
   catalysed by: 11-oxo-β-amyrin 30-oxidase
7. H+ + O2 + NADPH + 30-hydroxy-11-oxo-β-amyrin => NADP+ + 2 H2O + glycyrrhetaldehyde
   catalysed by: 11-oxo-β-amyrin 30-oxidase
8. glycyrrhetaldehyde + NADPH + O2 => NADP+ + glycyrrhetinate + H2O
   catalysed by: 11-oxo-β-amyrin 30-oxidase
9. 11α,30-dihydroxy-β-amyrin => 11-deoxoglycyrrhetinate
10. 11-deoxoglycyrrhetinate => glycyrrhetinate

Pathway name: glycyrrhetinate biosynthesis

Identifier: PWY-7066
